Organism: Mus musculus
Assembly: Heterodimer

Components:
- GTP(4-) (CHEBI:37565), 1 copy
- Gspt2 (Eukaryotic peptide chain release factor GTP-binding subunit ERF3B, UniProt Q149F3), 1 copy
- Etf1 (Eukaryotic peptide chain release factor subunit 1, UniProt Q8BWY3), 1 copy

EC: 3.6.5
Rhea reactions: RHEA:19669
Evidence: biological system reconstruction evidence based on homology evidence used in manual assertion (ECO:0005610)
References: PMID 16914449, PMID 19417105, PMID 19906736, PMID 16777602

Complex: ERF1-ERF3 translation release factor complex, Gspt2 variant
Complex Portal accession: CPX-8924
Also called: ERF1-ERF3A complex

Required for the termination of protein synthesis which occurs when one of three stop codons (UAA, UAG or UGA) enters the ribosomal A site. Etf1 stimulates GTP binding to Gspt2, inducing the GTPase activity of Gspt2 that couples codon recognition and Etf1 peptidyl-tRNA hydrolysis to ensure rapid and efficient peptide release from the ribosome.

Properties: Etf1 interacts with Gspt2 exclusively via their C-terminal domains. The interaction of the middle domain (M) of eRF1 with the GTP-binding domain of Gspt2 stabilizes the switch regions of Gspt2, which are disordered in free Gspt2 therefore enabling them to bind gamma-phosphate and Mg2+.

Gene Ontology: cytoplasm (GO:0005737); translation release factor complex (GO:0018444); translational termination (GO:0006415); GTPase activity (GO:0003924); translation release factor activity (GO:0003747)